Olfr1219 (MGI:MGI:3031053)
GO-CAM causal activity model. Organism: Mus musculus.

Annotated activities:
- Or4c114 acts causally upstream of or within G protein-coupled receptor signaling pathway [sequence alignment: PMID 14611657]
- Or4c114 acts causally upstream of or within sensory perception of smell [sequence alignment: PMID 14611657]
- Or4c114 has olfactory receptor activity [sequence alignment: PMID 14611657]
Other statements:
- Or4c114 (located in membrane) [sequence alignment: PMID 14611657]